# cis-2,3-dihydroxy-2,3-dihydro-p-cumate:NAD+ oxidoreductase
KEGG reaction R05240

[Equation]
cis-2,3-Dihydroxy-2,3-dihydro-p-cumate + NAD+ <=> 2,3-Dihydroxy-p-cumate + NADH + H+

[Compounds]
NAD+ (C00003, C21H28N7O14P2)
NADH (C00004, C21H29N7O14P2)
H+ (C00080, H)
cis-2,3-Dihydroxy-2,3-dihydro-p-cumate (C06579, C10H14O4)
2,3-Dihydroxy-p-cumate (C06580, C10H12O4)

[Substrate-product pairs]
NAD+ / NADH (RC00001)
cis-2,3-Dihydroxy-2,3-dihydro-p-cumate / 2,3-Dihydroxy-p-cumate (RC00057)

[Pathways]
Xylene degradation (map00622)
Metabolic pathways (map01100)
Microbial metabolism in diverse environments (map01120)
Degradation of aromatic compounds (map01220)

[Modules]
Cumate degradation, p-cumate => 2-oxopent-4-enoate + 2-methylpropanoate (M00539)

[Enzymes]
2,3-dihydroxy-2,3-dihydro-p-cumate dehydrogenase (EC 1.3.1.58)

[Orthologs]
2,3-dihydroxy-2,3-dihydro-p-cumate dehydrogenase (cmtB, K10620)

[Cross-references]
RHEA: 23775
